D-glycero-D-manno-heptose 7-phosphate biosynthesis in Laribacter hongkongensis (strain HLHK9)

Class: Carbohydrate biosynthesis

Sub-pathway: D-glycero-alpha-D-manno-heptose 7-phosphate and D-glycero-beta-D-manno-heptose 7-phosphate from sedoheptulose 7-phosphate
Step 1 of 1: Phosphoheptose isomerase, gene gmhA (LHK_03022), UniProt C1D5I3, EC 5.3.1.28
  2 D-sedoheptulose 7-phosphate = D-glycero-alpha-D-manno-heptose 7-phosphate + D-glycero-beta-D-manno-heptose 7-phosphate [RHEA:27489]
  Cofactors: Zn(2+)
  Location: Cytoplasm
  Evidence for the pathway: by sequence model
